The molecular pathways proposed to be aberrant in PH-HFpEF and the drugs which have targeted these pathways
Pulmonary vascular disease in the setting of heart failure with preserved ejection fraction. Andrea R. Levine, et al. Trends Cardiovasc Med. ;29(4):207-217. PMC6378124, F4

Schematic of the molecular pathways proposed to be aberrant in PH-HFpEF and the drugs which have targeted these pathways. Patients with HFpEF have abnormal nitric oxide (NO) bioavailability which results in an abnormal NO-sGC-CGMP pathway ultimately leading to impaired vascular smooth muscle cell (SMC) and myocardial relaxation which impairs myocardial relaxation and results in myocardial stiffness. Aberrancies in this pathway have been the molecular target of drugs including nitrite, vericiguat, riociguat, and sildenafil. The Endothelin-1 pathway has also been implicated in HFpEF. Endothelin-1, a potent vasoconstrictor, is increased in HFpEF. Via the interaction with the Endothelin receptor a (ETAR) and endothelin receptor B (ETBR) this results in a vascular smooth muscle cell proliferation and vasoconstriction which is more profound than the co-occurring ETBR mediated endothelial cell vasodilation. Vascular smooth muscle cell and fibroblast ETAR and ETBR are the targets of ambrisentan, bosentan, and macitentan.

Text mining of the figure suggests these Mus musculus genes: smc, hf, Tet1, oel
